TRIP10
Type: protein
Organism: Homo sapiens
Identifier: Q15642
Protein name: Cdc42-interacting protein 4

Curated causal relations that act on it:
- INS (Insulin) up-regulates TRIP10 (indirect).
  Evidence (PMID 12242347; Homo sapiens): The specific interaction of active tc10 with cip4 2 suggested thatinsulinmight induce a change in the subcellular localization of cip4 2
- AKAP9 (A-kinase anchor protein 9) up-regulates the activity of TRIP10 by binding.
  Evidence (PMID 27039663; Homo sapiens, HT-29 cell, LoVo cell): Mechanistically, AKAP-9 interacted with cdc42 interacting protein 4 (CIP4) and regulated its expression. CIP4 levels were interrelated to the AKAP-9 level in CRC cells. Functionally, AKAP-9 was essential for TGF-β1-induced epithelial-mesenchymal transition of CRC cells, and CIP4 played a critical role in mediating the function of AKAP-9. Importantly, CIP4 expression was significantly up-regulated in human CRC tissues. Co-immunoprecipitation assay revealed that AKAP-9 and CIP4 physically interacted with each other in Lovo and HT29 cells (Fig. 4B and C).